Compound: Anthemis glycoside A
KEGG compound C08326

[Properties]
- Formula: C39H49NO21
- Exact mass: 867.2797
- Mol weight: 867.8005

[Classification]
- Phytochemical compounds > Amino acid related compounds > Cyanogenic glucosides > Cyanogenic glucosides derived from phenylalanine
- Glycosides > O-glycosides > Cyanogenic glycosides

[Cross-references]
- CAS: 89354-48-3
- PubChem: 10524
- ChEBI: 2747
- KNApSAcK: C00001438
- NIKKAJI: J2.765.645E
